MNXR154226: Uptake of acetaminophen by the hepatocytes

Reaction: 4-acetamidophenol (MNXM1944) [side 1] + H(+) (MNXM1) [side 1] + ADP (MNXM40333) [side 1] + phosphate (MNXM9) [side 1] = 4-acetamidophenol (MNXM1944) [side 2] + ATP (MNXM3) [side 1] + H2O (WATER) [side 1]
Mass and charge balanced. Transport between compartments.

The same reaction in each source database:
- BiGG ACMPthc (Uptake of acetaminophen by the hepatocytes): ADP C10H12N5O10P2 [cytosol] + H+ [cytosol] + Phosphate [cytosol] + Acetaminophen/paracetamol [cytosol] = ATP C10H12N5O13P3 [cytosol] + H2O H2O [cytosol] + Acetaminophen/paracetamol [extracellular]
- VMH ACMPthc: Water [cytosol] + ATP [cytosol] + acetaminophen/ paracetamol [extracellular] => h [cytosol] + ADP [cytosol] + hydrogenphosphate [cytosol] + acetaminophen/ paracetamol [cytosol]
